Reaction catalysed:
- cytidine(1402) in 16S rRNA + S-adenosyl-L-methionine = N(4)-methylcytidine(1402) in 16S rRNA + S-adenosyl-L-homocysteine + H(+)
Rhea reactions: cytidine(1402) in 16S rRNA + S-adenosyl-L-methionine = N(4)-methylcytidine(1402) in 16S rRNA + S-adenosyl-L-homocysteine + H(+) (RHEA:42928)

Swiss-Prot proteins (840 in 836 organisms):
- Acaryochloris marina (strain MBIC 11017): rsmH (B0BYK8)
- Acetivibrio thermocellus (strain ATCC 27405 / DSM 1237 / JCM 9322 / NBRC 103400 / NCIMB 10682 / NRRL B-4536 / VPI 7372) (Clostridium thermocellum): rsmH (A3DE34)
- Acholeplasma laidlawii (strain PG-8A): rsmH1 (A9NFP3), rsmH2 (A9NGP8)
- Acidiphilium cryptum (strain JF-5): rsmH (A5FUK2)
- Acidithiobacillus ferrooxidans (strain ATCC 23270 / DSM 14882 / CIP 104768 / NCIMB 8455) (Ferrobacillus ferrooxidans (strain ATCC 23270)): rsmH (B7J3W0)
- Acidithiobacillus ferrooxidans (strain ATCC 53993 / BNL-5-31) (Leptospirillum ferrooxidans (ATCC 53993)): rsmH (B5ELD1)
- Acidobacterium capsulatum (strain ATCC 51196 / DSM 11244 / BCRC 80197 / JCM 7670 / NBRC 15755 / NCIMB 13165 / 161): rsmH (C1F466)
- Acidothermus cellulolyticus (strain ATCC 43068 / DSM 8971 / 11B): rsmH (A0LTL5)
- Acidovorax ebreus (strain TPSY) (Diaphorobacter sp. (strain TPSY)): rsmH (B9MFS0)
- Acidovorax sp. (strain JS42): rsmH (A1WC14)
- Acinetobacter baumannii (strain AB0057): rsmH (B7IAX1)
- Acinetobacter baumannii (strain AB307-0294): rsmH (B7GVN1)
- Acinetobacter baumannii (strain ACICU): rsmH (B2I0K7)
- Acinetobacter baumannii (strain ATCC 17978 / DSM 105126 / CIP 53.77 / LMG 1025 / NCDC KC755 / 5377): rsmH (A3M9K5)
- Acinetobacter baumannii (strain AYE): rsmH (B0V8N7)
- Acinetobacter baumannii (strain SDF): rsmH (B0VPF9)
- Acinetobacter baylyi (strain ATCC 33305 / BD413 / ADP1): rsmH (Q6F7D1)
- Actinobacillus pleuropneumoniae serotype 3 (strain JL03): rsmH (B0BRG9)
- Actinobacillus pleuropneumoniae serotype 5b (strain L20): rsmH (A3MY82)
- Actinobacillus pleuropneumoniae serotype 7 (strain AP76): rsmH (B3GZK0)
- Actinobacillus succinogenes (strain ATCC 55618 / DSM 22257 / CCUG 43843 / 130Z): rsmH (A6VQP1)
- Aeromonas hydrophila subsp. hydrophila (strain ATCC 7966 / DSM 30187 / BCRC 13018 / CCUG 14551 / JCM 1027 / KCTC 2358 / NCIMB 9240 / NCTC 8049): rsmH (A0KPY0)
- Aeromonas salmonicida (strain A449): rsmH (A4SI48)
- Afipia carboxidovorans (strain ATCC 49405 / DSM 1227 / KCTC 32145 / OM5) (Oligotropha carboxidovorans): rsmH (B6JCF0)
- Agathobacter rectalis (strain ATCC 33656 / DSM 3377 / JCM 17463 / KCTC 5835 / VPI 0990) (Eubacterium rectale): rsmH1 (C4ZBW8), rsmH2 (C4ZD30)
- Aggregatibacter aphrophilus (strain NJ8700) (Haemophilus aphrophilus): rsmH (C6AKG2)
- Agrobacterium fabrum (strain C58 / ATCC 33970) (Agrobacterium tumefaciens (strain C58)): rsmH (P58745)
- Albidiferax ferrireducens (strain ATCC BAA-621 / DSM 15236 / T118) (Rhodoferax ferrireducens): rsmH (Q21SW1)
- Alcanivorax borkumensis (strain ATCC 700651 / DSM 11573 / NCIMB 13689 / SK2): rsmH (Q0VS10)
- Aliarcobacter butzleri (strain RM4018) (Arcobacter butzleri): rsmH (A8EUF3)
- Aliivibrio fischeri (strain ATCC 700601 / ES114) (Vibrio fischeri): rsmH (Q5E2P2)
- Aliivibrio fischeri (strain MJ11) (Vibrio fischeri): rsmH (B5FB43)
- Aliivibrio salmonicida (strain LFI1238) (Vibrio salmonicida (strain LFI1238)): rsmH (B6ELI3)
- Alkalilimnicola ehrlichii (strain ATCC BAA-1101 / DSM 17681 / MLHE-1): rsmH (Q0A6J4)
- Alkaliphilus metalliredigens (strain QYMF): rsmH1 (A6TS69), rsmH2 (A6TUM7)
- Alkaliphilus oremlandii (strain OhILAs) (Clostridium oremlandii (strain OhILAs)): rsmH (A8MH28)
- Alteromonas mediterranea (strain DSM 17117 / CIP 110805 / LMG 28347 / Deep ecotype): rsmH (B4RWY7)
- Amoebophilus asiaticus (strain 5a2): rsmH (B3ESS3)
- Anaeromyxobacter dehalogenans (strain 2CP-C): rsmH (Q2IG17)
- Anaeromyxobacter dehalogenans (strain ATCC BAA-258 / DSM 21875 / 2CP-1): rsmH (B8J8E0)
- Anaeromyxobacter sp. (strain Fw109-5): rsmH (A7HH59)
- Anaeromyxobacter sp. (strain K): rsmH (B4UER3)
- Anaplasma marginale (strain Florida): rsmH (B9KIK0)
- Anaplasma marginale (strain St. Maries): rsmH (Q5PAS3)
- Anaplasma phagocytophilum (strain HZ): rsmH (Q2GK29)
- Anoxybacillus flavithermus (strain DSM 21510 / WK1): rsmH (B7GGJ0)
- Aquifex aeolicus (strain VF5): rsmH (O67721)
- Aromatoleum aromaticum (strain DSM 19018 / LMG 30748 / EbN1) (Azoarcus sp. (strain EbN1)): rsmH (Q5P6Y9)
- Arthrobacter sp. (strain FB24): rsmH (A0JV86)
- Aster yellows witches'-broom phytoplasma (strain AYWB): rsmH (Q2NIH4)
- Azoarcus olearius: rsmH (A1K3T8)
- Azobacteroides pseudotrichonymphae genomovar. CFP2: rsmH (B6YS33)
- Azorhizobium caulinodans (strain ATCC 43989 / DSM 5975 / JCM 20966 / LMG 6465 / NBRC 14845 / NCIMB 13405 / ORS 571): rsmH (A8HZ68)
- Azotobacter vinelandii (strain DJ / ATCC BAA-1303): rsmH (C1DQ91)
- Bacillus anthracis: rsmH (Q81WC3)
- Bacillus anthracis (strain A0248): rsmH (C3P688)
- Bacillus anthracis (strain CDC 684 / NRRL 3495): rsmH (C3L6F3)
- Bacillus cereus (strain 03BB102): rsmH (C1EPT2)
- Bacillus cereus (strain AH187): rsmH (B7HM39)
- Bacillus cereus (strain AH820): rsmH (B7JK06)
- Bacillus cereus (strain ATCC 10987 / NRS 248): rsmH (P62468)
- Bacillus cereus (strain ATCC 14579 / DSM 31 / CCUG 7414 / JCM 2152 / NBRC 15305 / NCIMB 9373 / NCTC 2599 / NRRL B-3711): rsmH (Q819P8)
- Bacillus cereus (strain B4264): rsmH (B7H6Q4)
- Bacillus cereus (strain G9842): rsmH (B7IVF3)
- Bacillus cereus (strain Q1): rsmH (B9IVZ5)
- Bacillus cereus (strain ZK / E33L): rsmH (Q636A8)
- Bacillus cytotoxicus (strain DSM 22905 / CIP 110041 / 391-98 / NVH 391-98): rsmH (A7GRP4)
- Bacillus licheniformis (strain ATCC 14580 / DSM 13 / JCM 2505 / CCUG 7422 / NBRC 12200 / NCIMB 9375 / NCTC 10341 / NRRL NRS-1264 / Gibson 46): rsmH (Q65JY8)
- Bacillus mycoides (strain KBAB4) (Bacillus weihenstephanensis): rsmH (A9VU80)
- Bacillus pumilus (strain SAFR-032): rsmH (A8FCX3)
- Bacillus subtilis (strain 168): rsmH (Q07876)
- Bacillus thuringiensis (strain Al Hakam): rsmH (A0RHT9)
- Bacillus thuringiensis subsp. konkukian (strain 97-27): rsmH (Q6HEP6)
- Bacillus velezensis (strain DSM 23117 / BGSC 10A6 / LMG 26770 / FZB42) (Bacillus amyloliquefaciens subsp. plantarum): rsmH (A7Z4D7)
- Bacteroides fragilis (strain ATCC 25285 / DSM 2151 / CCUG 4856 / JCM 11019 / LMG 10263 / NCTC 9343 / Onslow / VPI 2553 / EN-2): rsmH (Q5LIJ0)
- Bacteroides fragilis (strain YCH46): rsmH (Q64ZL4)
- Bacteroides thetaiotaomicron (strain ATCC 29148 / DSM 2079 / JCM 5827 / CCUG 10774 / NCTC 10582 / VPI-5482 / E50): rsmH (Q8A251)
- Bartonella bacilliformis (strain ATCC 35685 / KC583 / Herrer 020/F12,63): rsmH (A1UTD3)
- Bartonella grahamii (strain as4aup): rsmH (C6AEK6)
- Bartonella henselae (strain ATCC 49882 / DSM 28221 / CCUG 30454 / Houston 1) (Rochalimaea henselae): rsmH (Q6G2P7)
- Bartonella quintana (strain Toulouse) (Rochalimaea quintana): rsmH (Q6G116)
- Bartonella tribocorum (strain DSM 28219 / CCUG 45778 / CIP 105476 / IBS 506): rsmH (A9IWB6)
- Baumannia cicadellinicola subsp. Homalodisca coagulata: rsmH (Q1LSW0)
- Bdellovibrio bacteriovorus (strain ATCC 15356 / DSM 50701 / NCIMB 9529 / HD100): rsmH (P62469)
- Beijerinckia indica subsp. indica (strain ATCC 9039 / DSM 1715 / NCIMB 8712): rsmH (B2IGF2)
- Beutenbergia cavernae (strain ATCC BAA-8 / DSM 12333 / CCUG 43141 / JCM 11478 / NBRC 16432 / NCIMB 13614 / HKI 0122): rsmH (C5BW67)
- Bifidobacterium adolescentis (strain ATCC 15703 / DSM 20083 / NCTC 11814 / E194a): rsmH (A1A2F7)
- Bifidobacterium animalis subsp. lactis (strain AD011): rsmH (B8DSU7)
- Bifidobacterium animalis subsp. lactis (strain Bl-04 / DGCC2908 / RB 4825 / SD5219): rsmH (C6A8W4)
- Bifidobacterium animalis subsp. lactis (strain DSM 10140 / CCUG 37979 / JCM 10602 / LMG 18314 / NRRL B-41405 / UR1): rsmH (C6AJH2)
- Bifidobacterium longum (strain DJO10A): rsmH (B3DQM3)
- Bifidobacterium longum (strain NCC 2705): rsmH (Q8G4R0)
- Bifidobacterium longum subsp. infantis (strain ATCC 15697 / DSM 20088 / JCM 1222 / NCTC 11817 / S12): rsmH (B7GQ70)
- Blochmanniella floridana: rsmH (Q7VQJ5)
- Blochmanniella pennsylvanica (strain BPEN): rsmH (Q493Q9)
- Bordetella avium (strain 197N): rsmH (Q2KVE4)
- Bordetella bronchiseptica (strain ATCC BAA-588 / NCTC 13252 / RB50) (Alcaligenes bronchisepticus): rsmH (Q7WFR5)
- Bordetella parapertussis (strain 12822 / ATCC BAA-587 / NCTC 13253): rsmH (Q7W4A7)
- Bordetella pertussis (strain Tohama I / ATCC BAA-589 / NCTC 13251): rsmH (Q7VUP6)
- Bordetella petrii (strain ATCC BAA-461 / DSM 12804 / CCUG 43448 / CIP 107267 / Se-1111R): rsmH (A9I4S5)
- Borrelia duttonii (strain Ly): rsmH (B5RLD2)
- Borrelia garinii subsp. bavariensis (strain ATCC BAA-2496 / DSM 23469 / PBi) (Borreliella bavariensis): rsmH (Q661V8)
- Borrelia hermsii (strain HS1 / DAH): rsmH (B2S017)
- Borrelia recurrentis (strain A1): rsmH (B5RRC5)
- Borrelia turicatae (strain 91E135): rsmH (A1QZA2)
- Borreliella afzelii (strain PKo) (Borrelia afzelii): rsmH (Q0SNK4)
- Borreliella burgdorferi (strain ATCC 35210 / DSM 4680 / CIP 102532 / B31) (Borrelia burgdorferi): rsmH (O51286)
- Borreliella burgdorferi (strain ZS7) (Borrelia burgdorferi): rsmH (B7J1N4)
- Brachyspira hyodysenteriae (strain ATCC 49526 / WA1): rsmH (C0QWF7)
- Bradyrhizobium diazoefficiens (strain JCM 10833 / BCRC 13528 / IAM 13628 / NBRC 14792 / USDA 110): rsmH (Q89FT9)
- Bradyrhizobium sp. (strain BTAi1 / ATCC BAA-1182): rsmH (A5EPL2)
- Bradyrhizobium sp. (strain ORS 278): rsmH (A4YZL1)
- Brevibacillus brevis (strain 47 / JCM 6285 / NBRC 100599): rsmH (C0ZGB3)
- Brucella abortus (strain 2308): rsmH (Q2YM63)
- Brucella abortus (strain S19): rsmH (B2S6R2)
- Brucella abortus biovar 1 (strain 9-941): rsmH (Q57C70)
- Brucella anthropi (strain ATCC 49188 / DSM 6882 / CCUG 24695 / JCM 21032 / LMG 3331 / NBRC 15819 / NCTC 12168 / Alc 37) (Ochrobactrum anthropi): rsmH (A6WZP8)
- Brucella canis (strain ATCC 23365 / NCTC 10854 / RM-666): rsmH (A9M698)
- Brucella melitensis biotype 1 (strain ATCC 23456 / CCUG 17765 / NCTC 10094 / 16M): rsmH (P65427)
- Brucella melitensis biotype 2 (strain ATCC 23457): rsmH (C0RE78)
- Brucella ovis (strain ATCC 25840 / 63/290 / NCTC 10512): rsmH (A5VRI5)
- Brucella suis (strain ATCC 23445 / NCTC 10510): rsmH (B0CHM8)
- Brucella suis biovar 1 (strain 1330): rsmH (P65428)
- Buchnera aphidicola subsp. Acyrthosiphon pisum (strain 5A): rsmH (B8D922)
- Buchnera aphidicola subsp. Acyrthosiphon pisum (strain APS) (Acyrthosiphon pisum symbiotic bacterium): rsmH (P57319)
- Buchnera aphidicola subsp. Acyrthosiphon pisum (strain Tuc7): rsmH (B8D7C6)
- Buchnera aphidicola subsp. Baizongia pistaciae (strain Bp): rsmH (P59522)
- Buchnera aphidicola subsp. Cinara cedri (strain Cc): rsmH (Q057T6)
- Buchnera aphidicola subsp. Schizaphis graminum (strain Sg): rsmH (O85295)
- Burkholderia ambifaria (strain ATCC BAA-244 / DSM 16087 / CCUG 44356 / LMG 19182 / AMMD) (Burkholderia cepacia (strain AMMD)): rsmH (Q0BIK9)
- Burkholderia ambifaria (strain MC40-6): rsmH (B1YSR6)
- Burkholderia cenocepacia (strain ATCC BAA-245 / DSM 16553 / LMG 16656 / NCTC 13227 / J2315 / CF5610) (Burkholderia cepacia (strain J2315)): rsmH (B4E6K0)
- Burkholderia cenocepacia (strain HI2424): rsmH (A0K478)
- Burkholderia lata (strain ATCC 17760 / DSM 23089 / LMG 22485 / NCIMB 9086 / R18194 / 383): rsmH (Q39JX8)
- Burkholderia mallei (strain ATCC 23344): rsmH (Q62GR9)
- Burkholderia mallei (strain NCTC 10229): rsmH (A2S5V3)
- Burkholderia mallei (strain NCTC 10247): rsmH (A3MR55)
- Burkholderia mallei (strain SAVP1): rsmH (A1V0S6)
- Burkholderia multivorans (strain ATCC 17616 / 249): rsmH (A9AJ24)
- Burkholderia orbicola (strain AU 1054): rsmH (Q1BZH1)
- Burkholderia orbicola (strain MC0-3): rsmH (B1JUW4)
- Burkholderia pseudomallei (strain 1106a): rsmH (A3NZM3)
- Burkholderia pseudomallei (strain 1710b): rsmH (Q3JND0)
- Burkholderia pseudomallei (strain 668): rsmH (A3NDX2)
- Burkholderia pseudomallei (strain K96243): rsmH (Q63QI9)
- Burkholderia thailandensis (strain ATCC 700388 / DSM 13276 / CCUG 48851 / CIP 106301 / E264): rsmH (Q2SZJ1)
- Burkholderia vietnamiensis (strain G4 / LMG 22486) (Burkholderia cepacia (strain R1808)): rsmH (A4JB86)
- Caldanaerobacter subterraneus subsp. tengcongensis (strain DSM 15242 / JCM 11007 / NBRC 100824 / MB4) (Thermoanaerobacter tengcongensis): rsmH (Q8R9F9)
- Caldicellulosiruptor bescii (strain ATCC BAA-1888 / DSM 6725 / KCTC 15123 / Z-1320) (Anaerocellum thermophilum): rsmH (B9MQ93)
- Caldicellulosiruptor saccharolyticus (strain ATCC 43494 / DSM 8903 / Tp8T 6331): rsmH (A4XHZ6)
- Campylobacter concisus (strain 13826): rsmH (A7ZD05)
- Campylobacter curvus (strain 525.92): rsmH (A7GYX6)
- Campylobacter fetus subsp. fetus (strain 82-40): rsmH (A0RNH4)
- Campylobacter hominis (strain ATCC BAA-381 / DSM 21671 / CCUG 45161 / LMG 19568 / NCTC 13146 / CH001A): rsmH (A7I1J3)
- Campylobacter jejuni (strain RM1221): rsmH (Q5HV88)
- Campylobacter jejuni subsp. doylei (strain ATCC BAA-1458 / RM4099 / 269.97): rsmH (A7H4D2)
- Campylobacter jejuni subsp. jejuni serotype O:2 (strain ATCC 700819 / NCTC 11168): rsmH (Q9PPL4)
- Campylobacter jejuni subsp. jejuni serotype O:23/36 (strain 81-176): rsmH (A1VZ48)
- Campylobacter jejuni subsp. jejuni serotype O:6 (strain 81116 / NCTC 11828): rsmH (A8FLC2)
- Campylobacter lari (strain RM2100 / D67 / ATCC BAA-1060): rsmH (B9KD58)
- Carboxydothermus hydrogenoformans (strain ATCC BAA-161 / DSM 6008 / Z-2901): rsmH (Q3AAD7)
- Caulobacter sp. (strain K31): rsmH (B0T839)
- Caulobacter vibrioides (strain ATCC 19089 / CIP 103742 / CB 15) (Caulobacter crescentus): rsmH (Q9RQJ6)
- Caulobacter vibrioides (strain NA1000 / CB15N) (Caulobacter crescentus): rsmH (B8H0A2)
- Cellvibrio japonicus (strain Ueda107) (Pseudomonas fluorescens subsp. cellulosa): rsmH (B3PCM8)
- Cereibacter sphaeroides (strain ATCC 17023 / DSM 158 / JCM 6121 / CCUG 31486 / LMG 2827 / NBRC 12203 / NCIMB 8253 / ATH 2.4.1.) (Rhodobacter sphaeroides): rsmH (Q3J4N3)
- Cereibacter sphaeroides (strain ATCC 17025 / ATH 2.4.3) (Rhodobacter sphaeroides): rsmH (A4WQC5)
- Cereibacter sphaeroides (strain ATCC 17029 / ATH 2.4.9) (Rhodobacter sphaeroides): rsmH (A3PHR7)
- Cereibacter sphaeroides (strain KD131 / KCTC 12085) (Rhodobacter sphaeroides): rsmH (B9KNI8)
- Chelativorans sp. (strain BNC1): rsmH (Q11GR7)
- Chlamydia abortus (strain DSM 27085 / S26/3) (Chlamydophila abortus): rsmH (Q5L6B5)
- Chlamydia caviae (strain ATCC VR-813 / DSM 19441 / 03DC25 / GPIC) (Chlamydophila caviae): rsmH (Q823N6)
- Chlamydia felis (strain Fe/C-56) (Chlamydophila felis): rsmH (Q253Y0)
- Chlamydia muridarum (strain MoPn / Nigg): rsmH (Q9PKC2)
- Chlamydia pneumoniae (Chlamydophila pneumoniae): rsmH (Q9Z8C2)
- Chlamydia trachomatis serovar A (strain ATCC VR-571B / DSM 19440 / HAR-13): rsmH (Q3KM90)
- Chlamydia trachomatis serovar D (strain ATCC VR-885 / DSM 19411 / UW-3/Cx): rsmH (O84274)
- Chlamydia trachomatis serovar L2 (strain ATCC VR-902B / DSM 19102 / 434/Bu): rsmH (B0B7I8)
- Chlamydia trachomatis serovar L2b (strain UCH-1/proctitis): rsmH (B0BBQ3)
- Chlorobaculum parvum (strain DSM 263 / NCIMB 8327) (Chlorobium vibrioforme subsp. thiosulfatophilum): rsmH (B3QLX2)
- Chlorobaculum tepidum (strain ATCC 49652 / DSM 12025 / NBRC 103806 / TLS) (Chlorobium tepidum): rsmH (Q8KGC6)
- Chlorobium chlorochromatii (strain CaD3): rsmH (Q3ANW1)
- Chlorobium limicola (strain DSM 245 / NBRC 103803 / 6330): rsmH (B3EIL6)
- Chlorobium luteolum (strain DSM 273 / BCRC 81028 / 2530) (Pelodictyon luteolum): rsmH (Q3B121)
- Chlorobium phaeobacteroides (strain BS1): rsmH (B3EQC6)
- Chlorobium phaeobacteroides (strain DSM 266 / SMG 266 / 2430): rsmH (A1BJY6)
- Chlorobium phaeovibrioides (strain DSM 265 / 1930) (Prosthecochloris vibrioformis (strain DSM 265)): rsmH (A4SH10)
- Chloroflexus aggregans (strain MD-66 / DSM 9485): rsmH (B8G5X3)
- Chloroflexus aurantiacus (strain ATCC 29364 / DSM 637 / Y-400-fl): rsmH (B9LKK0)
- Chloroflexus aurantiacus (strain ATCC 29366 / DSM 635 / J-10-fl): rsmH (A9WG80)
- Chloroherpeton thalassium (strain ATCC 35110 / GB-78): rsmH (B3QWS9)
- Christiangramia forsetii (strain DSM 17595 / CGMCC 1.15422 / KT0803) (Gramella forsetii): rsmH (A0M534)
- Chromobacterium violaceum (strain ATCC 12472 / DSM 30191 / JCM 1249 / CCUG 213 / NBRC 12614 / NCIMB 9131 / NCTC 9757 / MK): rsmH (Q7NPZ1)
- Chromohalobacter israelensis (strain ATCC BAA-138 / DSM 3043 / CIP 106854 / NCIMB 13768 / 1H11) (Chromohalobacter salexigens): rsmH (Q1QVF9)
- Citrifermentans bemidjiense (strain ATCC BAA-1014 / DSM 16622 / JCM 12645 / Bem) (Geobacter bemidjiensis): rsmH (B5EBP3)
- Citrobacter koseri (strain ATCC BAA-895 / CDC 4225-83 / SGSC4696): rsmH (A8ALL4)
- Clavibacter michiganensis subsp. michiganensis (strain NCPPB 382): rsmH (A5CS59)
- Clavibacter sepedonicus (Clavibacter michiganensis subsp. sepedonicus): rsmH (B0RI49)
- Clostridioides difficile (strain 630) (Peptoclostridium difficile): rsmH (Q182Z2)
- Clostridium acetobutylicum (strain ATCC 824 / DSM 792 / JCM 1419 / IAM 19013 / LMG 5710 / NBRC 13948 / NRRL B-527 / VKM B-1787 / 2291 / W): rsmH (Q97H81)
- Clostridium beijerinckii (strain ATCC 51743 / NCIMB 8052) (Clostridium acetobutylicum): rsmH (A6LTS0)
- Clostridium botulinum (strain 657 / Type Ba4): rsmH (C3KV90)
- Clostridium botulinum (strain ATCC 19397 / Type A): rsmH (A7FTX8)
- Clostridium botulinum (strain Alaska E43 / Type E3): rsmH (B2V4W0)
- Clostridium botulinum (strain Eklund 17B / Type B): rsmH (B2TS30)
- Clostridium botulinum (strain Hall / ATCC 3502 / NCTC 13319 / Type A): rsmH (A5I1T3)
- Clostridium botulinum (strain Kyoto / Type A2): rsmH (C1FME6)
- Clostridium botulinum (strain Langeland / NCTC 10281 / Type F): rsmH (A7GDE2)
- Clostridium botulinum (strain Loch Maree / Type A3): rsmH (B1L164)
- Clostridium botulinum (strain Okra / Type B1): rsmH (B1IKR0)
- Clostridium kluyveri (strain NBRC 12016): rsmH (B9E0V5)
- Clostridium novyi (strain NT): rsmH (A0Q055)
- Clostridium perfringens (strain 13 / Type A): rsmH (Q8XJ96)
- Clostridium perfringens (strain ATCC 13124 / DSM 756 / JCM 1290 / NCIMB 6125 / NCTC 8237 / Type A): rsmH (Q0TP92)
- Clostridium perfringens (strain SM101 / Type A): rsmH (Q0SRV9)
- Clostridium tetani (strain Massachusetts / E88): rsmH (Q894B4)
- Colwellia psychrerythraea (strain 34H / ATCC BAA-681) (Vibrio psychroerythus): rsmH (Q47VQ1)
- Coprothermobacter proteolyticus (strain ATCC 35245 / DSM 5265 / OCM 4 / BT): rsmH (B5Y8C1)
- Corynebacterium aurimucosum (strain ATCC 700975 / DSM 44827 / CIP 107346 / CN-1) (Corynebacterium nigricans): rsmH (C3PHG4)
- Corynebacterium diphtheriae (strain ATCC 700971 / NCTC 13129 / Biotype gravis): rsmH (P60395)
- Corynebacterium efficiens (strain DSM 44549 / YS-314 / AJ 12310 / JCM 11189 / NBRC 100395): rsmH (Q8FNT2)
- Corynebacterium glutamicum (strain ATCC 13032 / DSM 20300 / JCM 1318 / BCRC 11384 / CCUG 27702 / LMG 3730 / NBRC 12168 / NCIMB 10025 / NRRL B-2784 / 534): rsmH (Q8NNM7)
- Corynebacterium glutamicum (strain R): rsmH (A4QFN1)
- Corynebacterium jeikeium (strain K411): rsmH (Q4JWA3)
- Corynebacterium kroppenstedtii (strain DSM 44385 / JCM 11950 / CIP 105744 / CCUG 35717): rsmH (C4LI42)
- Corynebacterium urealyticum (strain ATCC 43042 / DSM 7109): rsmH (B1VHD2)
- Coxiella burnetii (strain CbuG_Q212) (Coxiella burnetii (strain Q212)): rsmH (B6J2R7)
- Coxiella burnetii (strain CbuK_Q154) (Coxiella burnetii (strain Q154)): rsmH (B6J5L7)
- Coxiella burnetii (strain Dugway 5J108-111): rsmH (A9KET2)
- Coxiella burnetii (strain RSA 331 / Henzerling II): rsmH (A9NA25)
- Coxiella burnetii (strain RSA 493 / Nine Mile phase I): rsmH (Q83F35)
- Crocosphaera subtropica (strain ATCC 51142 / BH68) (Cyanothece sp. (strain ATCC 51142)): rsmH (B1WZ70)
- Cronobacter sakazakii (strain ATCC BAA-894) (Enterobacter sakazakii): rsmH (A7MIE1)
- Cupriavidus metallidurans (strain ATCC 43123 / DSM 2839 / NBRC 102507 / CH34) (Ralstonia metallidurans): rsmH (Q1LIL8)
- Cupriavidus necator (strain ATCC 17699 / DSM 428 / KCTC 22496 / NCIMB 10442 / H16 / Stanier 337) (Ralstonia eutropha): rsmH (Q0K6L6)
- Cupriavidus pinatubonensis (strain JMP 134 / LMG 1197) (Cupriavidus necator (strain JMP 134)): rsmH (Q46WY6)
- Cupriavidus taiwanensis (strain DSM 17343 / BCRC 17206 / CCUG 44338 / CIP 107171 / LMG 19424 / R1) (Ralstonia taiwanensis (strain LMG 19424)): rsmH (B3R6W7)
- Cutibacterium acnes (strain DSM 16379 / KPA171202) (Propionibacterium acnes): rsmH (Q6A9R0)
- Cyanothece sp. (strain PCC 7425 / ATCC 29141): rsmH (B8HTI9)
- Cytophaga hutchinsonii (strain ATCC 33406 / DSM 1761 / CIP 103989 / NBRC 15051 / NCIMB 9469 / D465): rsmH (Q11RG6)
- Dechloromonas aromatica (strain RCB): rsmH (Q47A96)
- Dehalococcoides mccartyi (strain ATCC BAA-2100 / JCM 16839 / KCTC 5957 / BAV1): rsmH (A5FSB7)
- Dehalococcoides mccartyi (strain ATCC BAA-2266 / KCTC 15142 / 195) (Dehalococcoides ethenogenes (strain 195)): rsmH (Q3Z9L1)
- Dehalococcoides mccartyi (strain CBDB1): rsmH (Q3ZZA4)
- Deinococcus deserti (strain DSM 17065 / CIP 109153 / LMG 22923 / VCD115): rsmH (C1D1L8)
- Deinococcus geothermalis (strain DSM 11300 / CIP 105573 / AG-3a): rsmH (Q1J0B6)
- Deinococcus radiodurans (strain ATCC 13939 / DSM 20539 / JCM 16871 / CCUG 27074 / LMG 4051 / NBRC 15346 / NCIMB 9279 / VKM B-1422 / R1): rsmH (Q9RT99)
- Delftia acidovorans (strain DSM 14801 / SPH-1): rsmH (A9BUJ8)
- Desulfatibacillum aliphaticivorans: rsmH (B8FBS6)
- Desulfitobacterium hafniense (strain DSM 10664 / DCB-2): rsmH (B8FT64)
- Desulfitobacterium hafniense (strain Y51): rsmH (Q24TD8)
- Desulforamulus reducens (strain ATCC BAA-1160 / DSM 100696 / MI-1) (Desulfotomaculum reducens): rsmH (A4J2A3)
- Desulforapulum autotrophicum (strain ATCC 43914 / DSM 3382 / VKM B-1955 / HRM2) (Desulfobacterium autotrophicum): rsmH (C0Q8N5)
- Desulforudis audaxviator (strain MP104C): rsmH (B1I4D9)
- Desulfosudis oleivorans (strain DSM 6200 / JCM 39069 / Hxd3) (Desulfococcus oleovorans): rsmH (A8ZXX1)
- Desulfotalea psychrophila (strain LSv54 / DSM 12343): rsmH (Q6AJ47)
- Desulfovibrio desulfuricans (strain ATCC 27774 / DSM 6949 / MB): rsmH (B8IZT3)
- Dichelobacter nodosus (strain VCS1703A): rsmH (A5EY11)
- Dickeya chrysanthemi (strain Ech1591) (Dickeya zeae (strain Ech1591)): rsmH (C6CJW6)
- Dictyoglomus thermophilum (strain ATCC 35947 / DSM 3960 / H-6-12): rsmH (B5YEM1)
- Dictyoglomus turgidum (strain DSM 6724 / Z-1310): rsmH (B8E088)
- Dinoroseobacter shibae (strain DSM 16493 / NCIMB 14021 / DFL 12): rsmH (A8LSB5)
- Ectopseudomonas mendocina (strain ymp) (Pseudomonas mendocina): rsmH (A4XQR6)
- Edwardsiella ictaluri (strain 93-146): rsmH (C5B9E8)
- Ehrlichia canis (strain Jake): rsmH (Q3YRX7)
- Ehrlichia chaffeensis (strain ATCC CRL-10679 / Arkansas): rsmH (Q2GGS8)
- Ehrlichia ruminantium (strain Gardel): rsmH (Q5FH93)
- Ehrlichia ruminantium (strain Welgevonden): rsmH (Q5HB44)
- Ehrlichia sennetsu (strain ATCC VR-367 / Miyayama) (Neorickettsia sennetsu): rsmH (Q2GCL1)
- Elusimicrobium minutum (strain Pei191): rsmH (B2KE60)
- Endomicrobium trichonymphae: rsmH (B1GZH8)
- Enterobacter sp. (strain 638): rsmH (A4W6I5)
- Enterococcus faecalis (strain ATCC 700802 / V583): rsmH (O07104)
- Enterococcus hirae: rsmH (O07665)
- Erwinia tasmaniensis (strain DSM 17950 / CFBP 7177 / CIP 109463 / NCPPB 4357 / Et1/99): rsmH (B2VD83)
- Erythrobacter litoralis (strain HTCC2594): rsmH (Q2NCZ8)
- Escherichia coli (strain 55989 / EAEC): rsmH (B7LFV2)
- Escherichia coli (strain ATCC 8739 / DSM 1576 / NBRC 3972 / NCIMB 8545 / WDCM 00012 / Crooks): rsmH (B1IR96)
- Escherichia coli (strain B / BL21-DE3): rsmH (C5W331)
- Escherichia coli (strain B / REL606): rsmH (C6UM45)
- Escherichia coli (strain K12 / DH10B): rsmH (B1XC59)
- Escherichia coli (strain K12 / MC4100 / BW2952): rsmH (C4ZQ04)
- Escherichia coli (strain K12): rsmH (P60390)
- Escherichia coli (strain SE11): rsmH (B6HZ59)
- Escherichia coli (strain SMS-3-5 / SECEC): rsmH (B1LG19)
- Escherichia coli (strain UTI89 / UPEC): rsmH (Q1RGB3)
- Escherichia coli O127:H6 (strain E2348/69 / EPEC): rsmH (B7UID2)
- Escherichia coli O139:H28 (strain E24377A / ETEC): rsmH (A7ZHH3)
- Escherichia coli O157:H7: rsmH (P60391)
- Escherichia coli O157:H7 (strain EC4115 / EHEC): rsmH (B5YZB8)
- Escherichia coli O17:K52:H18 (strain UMN026 / ExPEC): rsmH (B7N7V5)
- Escherichia coli O1:K1 / APEC: rsmH (A1A7C7)
- Escherichia coli O45:K1 (strain S88 / ExPEC): rsmH (B7MAK5)
- Escherichia coli O6:H1 (strain CFT073 / ATCC 700928 / UPEC): rsmH (Q8FL68)
- Escherichia coli O6:K15:H31 (strain 536 / UPEC): rsmH (Q0TLQ7)
- Escherichia coli O7:K1 (strain IAI39 / ExPEC): rsmH (B7NHI8)
- Escherichia coli O8 (strain IAI1): rsmH (B7M125)
- Escherichia coli O81 (strain ED1a): rsmH (B7MNU1)
- Escherichia coli O9:H4 (strain HS): rsmH (A7ZW34)
- Escherichia fergusonii (strain ATCC 35469 / DSM 13698 / CCUG 18766 / IAM 14443 / JCM 21226 / LMG 7866 / NBRC 102419 / NCTC 12128 / CDC 0568-73): rsmH (B7LWH0)
- Exiguobacterium artemiae (strain DSM 17290 / CCUG 55495 / CIP 109462 / JCM 13490 / 255-15) (Exiguobacterium sibiricum): rsmH (B1YIU3)
- Exiguobacterium sp. (strain ATCC BAA-1283 / AT1b): rsmH (C4L5T9)
- Fervidobacterium nodosum (strain ATCC 35602 / DSM 5306 / Rt17-B1): rsmH (A7HNY7)
- Finegoldia magna (strain ATCC 29328 / DSM 20472 / WAL 2508) (Peptostreptococcus magnus): rsmH (B0S0Y9)
- Flavobacterium johnsoniae (strain ATCC 17061 / DSM 2064 / JCM 8514 / BCRC 14874 / CCUG 350202 / NBRC 14942 / NCIMB 11054 / UW101) (Cytophaga johnsonae): rsmH (A5FIX6)
- Flavobacterium psychrophilum (strain ATCC 49511 / DSM 21280 / CIP 103535 / JIP02/86): rsmH (A6H1A2)
- Francisella philomiragia subsp. philomiragia (strain ATCC 25017 / CCUG 19701 / FSC 153 / O#319-036): rsmH (B0TZ13)
- Francisella tularensis subsp. holarctica (strain FTNF002-00 / FTA): rsmH (A7NDP7)
- Francisella tularensis subsp. holarctica (strain LVS): rsmH (Q2A265)
- Francisella tularensis subsp. holarctica (strain OSU18): rsmH (Q0BKT7)
- Francisella tularensis subsp. mediasiatica (strain FSC147): rsmH (B2SDL2)
- Francisella tularensis subsp. novicida (strain ATCC 15482 / CCUG 33449 / U112): rsmH (A0Q5I5)
- Francisella tularensis subsp. tularensis (strain FSC 198): rsmH (Q14ID3)
- Francisella tularensis subsp. tularensis (strain SCHU S4 / Schu 4): rsmH (Q5NGY1)
- Francisella tularensis subsp. tularensis (strain WY96-3418): rsmH (A4IZB0)
- Frankia alni (strain DSM 45986 / CECT 9034 / ACN14a): rsmH (Q0RNP9)
- Frankia casuarinae (strain DSM 45818 / CECT 9043 / HFP020203 / CcI3): rsmH (Q2JD58)
- Fusobacterium nucleatum subsp. nucleatum (strain ATCC 25586 / DSM 15643 / BCRC 10681 / CIP 101130 / JCM 8532 / KCTC 2640 / LMG 13131 / VPI 4355): rsmH (Q8R6F5)
- Gemmatimonas aurantiaca (strain DSM 14586 / JCM 11422 / NBRC 100505 / T-27): rsmH (C1A8A2)
- Geobacillus kaustophilus (strain HTA426): rsmH (Q5L0Y4)
- Geobacillus sp. (strain WCH70): rsmH (C5D8L5)
- Geobacillus thermodenitrificans (strain NG80-2): rsmH (A4IM00)
- Geobacter metallireducens (strain ATCC 53774 / DSM 7210 / GS-15): rsmH (Q39YM7)
- Geobacter sp. (strain M21): rsmH (C6DZJ8)
- Geobacter sulfurreducens (strain ATCC 51573 / DSM 12127 / PCA): rsmH (P60396)
- Geotalea daltonii (strain DSM 22248 / JCM 15807 / FRC-32) (Geobacter daltonii): rsmH (B9M164)
- Geotalea uraniireducens (strain Rf4) (Geobacter uraniireducens): rsmH (A5G8K8)
- Gillisella ampelina (strain ATCC BAA-846 / DSM 112012 / S4) (Agrobacterium vitis): rsmH (B9JY62)
- Glaesserella parasuis serovar 5 (strain SH0165) (Haemophilus parasuis): rsmH (B8F3A8)
- Gloeobacter violaceus (strain ATCC 29082 / PCC 7421): rsmH (Q7NCQ1)
- Gloeothece citriformis (strain PCC 7424) (Cyanothece sp. (strain PCC 7424)): rsmH (B7K9F0)
- Gluconacetobacter diazotrophicus (strain ATCC 49037 / DSM 5601 / CCUG 37298 / CIP 103539 / LMG 7603 / PAl5): rsmH (A9H0G9)
- Gluconobacter oxydans (strain 621H) (Gluconobacter suboxydans): rsmH (Q5FUK3)
- Granulibacter bethesdensis (strain ATCC BAA-1260 / CGDNIH1): rsmH (Q0BV17)
- Haemophilus ducreyi (strain 35000HP / ATCC 700724): rsmH (Q7VP62)
- Haemophilus influenzae (strain 86-028NP): rsmH (Q4QLG6)
- Haemophilus influenzae (strain ATCC 51907 / DSM 11121 / KW20 / Rd): rsmH (P45057)
- Haemophilus influenzae (strain PittEE): rsmH (A5UCX6)
- Haemophilus influenzae (strain PittGG): rsmH (A5UIQ3)
- Hahella chejuensis (strain KCTC 2396): rsmH (Q2S9Y4)
- Halalkalibacterium halodurans (strain ATCC BAA-125 / DSM 18197 / FERM 7344 / JCM 9153 / C-125) (Bacillus halodurans): rsmH (Q9K9S0)
- Halorhodospira halophila (strain DSM 244 / SL1) (Ectothiorhodospira halophila (strain DSM 244 / SL1)): rsmH (A1WYV1)
- Halothermothrix orenii (strain H 168 / OCM 544 / DSM 9562): rsmH (B8CWI8)
- Hamiltonella defensa subsp. Acyrthosiphon pisum (strain 5AT): rsmH (C4K744)
- Helicobacter acinonychis (strain Sheeba): rsmH (Q17XC0)
- Helicobacter hepaticus (strain ATCC 51449 / 3B1): rsmH (Q7VGP1)
- Helicobacter pylori (strain ATCC 700392 / 26695) (Campylobacter pylori): rsmH (O25411)
- Helicobacter pylori (strain B38): rsmH (C7BZ94)
- Helicobacter pylori (strain DSM 105292 / G27): rsmH (B5Z772)
- Helicobacter pylori (strain HPAG1): rsmH (Q1CTG3)
- Helicobacter pylori (strain J99 / ATCC 700824) (Campylobacter pylori J99): rsmH (Q9ZLD4)
- Helicobacter pylori (strain P12): rsmH (B6JLU2)
- Helicobacter pylori (strain Shi470): rsmH (B2UTC1)
- Heliobacterium mobile (Heliobacillus mobilis): rsmH (Q8GE08)
- Heliobacterium modesticaldum (strain ATCC 51547 / Ice1): rsmH (B0TGB2)
- Herminiimonas arsenicoxydans: rsmH (A4G8U6)
- Herpetosiphon aurantiacus (strain ATCC 23779 / DSM 785 / 114-95): rsmH (A9B518)
- Histophilus somni (strain 129Pt) (Haemophilus somnus): rsmH (Q0I1E1)
- Histophilus somni (strain 2336) (Haemophilus somnus): rsmH (B0US59)
- Hydrogenobaculum sp. (strain Y04AAS1): rsmH (B4U8T1)
- Hydrogenovibrio crunogenus (strain DSM 25203 / XCL-2) (Thiomicrospira crunogena): rsmH (Q31I68)
- Hyphomonas neptunium (strain ATCC 15444): rsmH (Q0BXT4)
- Idiomarina loihiensis (strain ATCC BAA-735 / DSM 15497 / L2-TR): rsmH (Q5R0L7)
- Jannaschia sp. (strain CCS1): rsmH (Q28NM6)
- Janthinobacterium sp. (strain Marseille) (Minibacterium massiliensis): rsmH (A6T2G6)
- Karelsulcia muelleri (strain GWSS) (Sulcia muelleri): rsmH (A8Z694)
- Kineococcus radiotolerans (strain ATCC BAA-149 / DSM 14245 / SRS30216): rsmH (A6WCY2)
- Klebsiella pneumoniae subsp. pneumoniae (strain ATCC 700721 / MGH 78578): rsmH (A6T4M5)
- Klebsiella variicola (strain 342) (Klebsiella pneumoniae): rsmH (B5Y1V5)
- Kocuria rhizophila (strain ATCC 9341 / DSM 348 / NBRC 103217 / DC2201): rsmH (B2GJQ6)
- Koribacter versatilis (strain Ellin345): rsmH (Q1IKG1)
- Kosmotoga olearia (strain ATCC BAA-1733 / DSM 21960 / TBF 19.5.1): rsmH (C5CGS3)
- Lachnoclostridium phytofermentans (strain ATCC 700394 / DSM 18823 / ISDg) (Clostridium phytofermentans): rsmH1 (A9KS30), rsmH2 (A9KM86)
- Lachnospira eligens (strain ATCC 27750 / DSM 3376 / VPI C15-48 / C15-B4) (Eubacterium eligens): rsmH (C4Z530)
- Lacticaseibacillus casei (strain BL23) (Lactobacillus casei): rsmH (B3WDX7)
- Lacticaseibacillus paracasei (strain ATCC 334 / BCRC 17002 / CCUG 31169 / CIP 107868 / KCTC 3260 / NRRL B-441) (Lactobacillus paracasei): rsmH (Q039S2)
- Lactiplantibacillus plantarum (strain ATCC BAA-793 / NCIMB 8826 / WCFS1) (Lactobacillus plantarum): rsmH (Q88V76)
- Lactobacillus acidophilus (strain ATCC 700396 / NCK56 / N2 / NCFM): rsmH (Q5FKV7)
- Lactobacillus delbrueckii subsp. bulgaricus (strain ATCC 11842 / DSM 20081 / BCRC 10696 / JCM 1002 / NBRC 13953 / NCIMB 11778 / NCTC 12712 / WDCM 00102 / Lb 14): rsmH (Q1GAU0)
- Lactobacillus delbrueckii subsp. bulgaricus (strain ATCC BAA-365 / Lb-18): rsmH (Q04B77)
- Lactobacillus gasseri (strain ATCC 33323 / DSM 20243 / BCRC 14619 / CIP 102991 / JCM 1131 / KCTC 3163 / NCIMB 11718 / NCTC 13722 / AM63): rsmH (Q042P4)
- Lactobacillus helveticus (strain DPC 4571): rsmH (A8YUN6)
- Lactobacillus johnsonii (strain CNCM I-12250 / La1 / NCC 533): rsmH (P62471)
- Lactococcus lactis subsp. cremoris (strain MG1363): rsmH (A2RLT4)
- Lactococcus lactis subsp. cremoris (strain SK11): rsmH (Q02ZY9)
- Lactococcus lactis subsp. lactis (strain IL1403) (Streptococcus lactis): rsmH (Q9CH73)
- Laribacter hongkongensis (strain HLHK9): rsmH (C1D5M5)
- Latilactobacillus sakei subsp. sakei (strain 23K) (Lactobacillus sakei subsp. sakei): rsmH (Q38XN3)
- Lawsonia intracellularis (strain PHE/MN1-00): rsmH (Q1MPC6)
- Legionella pneumophila (strain Corby): rsmH (A5IFZ9)
- Legionella pneumophila (strain Lens): rsmH (Q5WXZ4)
- Legionella pneumophila (strain Paris): rsmH (Q5X6J0)
- Legionella pneumophila subsp. pneumophila (strain Philadelphia 1 / ATCC 33152 / DSM 7513): rsmH (Q5ZX19)
- Leifsonia xyli subsp. xyli (strain CTCB07): rsmH (Q6AE56)
- Leptospira biflexa serovar Patoc (strain Patoc 1 / ATCC 23582 / Paris): rsmH (B0SRS3)
- Leptospira biflexa serovar Patoc (strain Patoc 1 / Ames): rsmH (B0S989)
- Leptospira borgpetersenii serovar Hardjo-bovis (strain JB197): rsmH (Q04V89)
- Leptospira borgpetersenii serovar Hardjo-bovis (strain L550): rsmH (Q04Y87)
- Leptospira interrogans serogroup Icterohaemorrhagiae serovar Lai (strain 56601): rsmH (Q8F4J6)
- Leptospira interrogans serogroup Icterohaemorrhagiae serovar copenhageni (strain Fiocruz L1-130): rsmH (P62472)
- Leptothrix cholodnii (strain ATCC 51168 / LMG 8142 / SP-6) (Leptothrix discophora (strain SP-6)): rsmH (B1XY20)
- Leuconostoc citreum (strain KM20): rsmH (B1MXV5)
- Leuconostoc mesenteroides subsp. mesenteroides (strain ATCC 8293 / DSM 20343 / BCRC 11652 / CCM 1803 / JCM 6124 / NCDO 523 / NBRC 100496 / NCIMB 8023 / NCTC 12954 / NRRL B-1118 / 37Y): rsmH (Q03W30)
- Levilactobacillus brevis (strain ATCC 367 / BCRC 12310 / CIP 105137 / JCM 1170 / LMG 11437 / NCIMB 947 / NCTC 947) (Lactobacillus brevis): rsmH (Q03QH0)

This is EC 2.1.1.199, 16S rRNA (cytosine(1402)-N(4))-methyltransferase.
Class: Transferases (EC 2.-.-.-) > Transferring one-carbon groups (EC 2.1.-.-) > Methyltransferases (EC 2.1.1.-)
Comments:
- RsmH catalyzes the N(4)-methylation of cytosine(1402) and RsmI (EC 2.1.1.198) catalyzes the 2'-O-methylation of cytosine(1402) in 16S rRNA.
- Both methylations are necessary for efficient translation initiation at the UUG and GUG codons. (part 1 of 2)
